A drug

## Properties
Formula: C19H29NO2. HCl
Exact mass: 339.1965
Mol weight: 339.90

## Efficacy
Analgesic

## Interactions
Drug interaction

## Class
Analgesic
DG01984  Opioid analgesics

The drug described above: Nexeridine hydrochloride (USAN)
KEGG drug D05154

## Classification
Drug groups > Analgesic > DG01984  Opioid analgesics

## Cross-references
CAS: 53716-47-5
PubChem: 47206878
LigandBox: D05154
NIKKAJI: J244.895E
